Organism: Escherichia coli O6:K15:H31 (strain 536 / UPEC)

Sub-pathway: adenosylcobalamin from cob(II)yrinate a,c-diamide
Step 7 of 7: Adenosylcobinamide-GDP ribazoletransferase, gene cobS (ECP_1990), UniProt Q0TGE0, EC 2.7.8.26
  alpha-ribazole + adenosylcob(III)inamide-GDP = adenosylcob(III)alamin + GMP + H(+) [RHEA:16049]
  alpha-ribazole 5'-phosphate + adenosylcob(III)inamide-GDP = adenosylcob(III)alamin 5'-phosphate + GMP + H(+) [RHEA:23560]
  Cofactors: Mg(2+)
  Location: Cell inner membrane; Multi-pass membrane protein
  Function: Joins adenosylcobinamide-GDP and alpha-ribazole to generate adenosylcobalamin (Ado-cobalamin). Also synthesizes adenosylcobalamin 5'-phosphate from adenosylcobinamide-GDP and alpha-ribazole 5'-phosphate.
  Evidence for the pathway: by sequence model

Sub-pathway: precorrin-2 from uroporphyrinogen III
Step 1 of 1: Siroheme synthase, gene cysG (ECP_3459), UniProt Q0TC92, EC 2.1.1.107, 1.3.1.76, 4.99.1.4
  uroporphyrinogen III + 2 S-adenosyl-L-methionine = precorrin-2 + 2 S-adenosyl-L-homocysteine + H(+) [RHEA:32459]
  precorrin-2 + NAD(+) = sirohydrochlorin + NADH + 2 H(+) [RHEA:15613]
  siroheme + 2 H(+) = sirohydrochlorin + Fe(2+) [RHEA:24360]
  Function: Multifunctional enzyme that catalyzes the SAM-dependent methylations of uroporphyrinogen III at position C-2 and C-7 to form precorrin-2 via precorrin-1. Then it catalyzes the NAD-dependent ring dehydrogenation of precorrin-2 to yield sirohydrochlorin. Finally, it catalyzes the ferrochelation of sirohydrochlorin to yield siroheme.
  Evidence for the pathway: by sequence model

Sub-pathway: sirohydrochlorin from precorrin-2
Step 1 of 1: Siroheme synthase, gene cysG (ECP_3459), UniProt Q0TC92, EC 2.1.1.107, 1.3.1.76, 4.99.1.4
  uroporphyrinogen III + 2 S-adenosyl-L-methionine = precorrin-2 + 2 S-adenosyl-L-homocysteine + H(+) [RHEA:32459]
  precorrin-2 + NAD(+) = sirohydrochlorin + NADH + 2 H(+) [RHEA:15613]
  siroheme + 2 H(+) = sirohydrochlorin + Fe(2+) [RHEA:24360]
  Evidence for the pathway: by sequence model

Pathway: adenosylcobalamin biosynthesis (cofactor biosynthesis) in Escherichia coli O6:K15:H31 (strain 536 / UPEC).
